Reaction: H+ + NADPH + O2 + Toluene <-> H2O + NADP+ + o-Cresol (SABIO-RK)
Pathways: Degradation of aromatic compounds; Metabolic pathways; Microbial metabolism in diverse environments; Toluene degradation
KEGG Reaction: R03560